Automatic matches of the figure's words to Homo sapiens gene names (unchecked): ROR2, SIAH2, CTNNB1, LRP6, LRP5

Caption: Model for the initiation of Ror2‐dependent noncanonical Wnt signaling. In the canonical Wnt pathway, Ser‐phosphorylated and inactive CK1ε (orange) binds to the LRP5/6 co‐receptor through cadherin and p120‐catenin (A); upon Wnt3a stimulation, PP2A, associated with Fz through the PR61ε regulatory subunit, becomes closer to LRP5/6‐bound CK1ε, allowing it to dephosphorylate and thus activate this kinase (B). Active CK1ε (dark red) phosphorylates either Dvl2, Fz, or both, thereby facilitating the interaction of Dvl2 with the receptor complex (C) and enabling the further reactions of this pathway, which lead to GSK3 inactivation and stimulation of β‐catenin/TCF‐4 transcriptional activity. Wnt5a activates noncanonical signaling using the same receptor but a different co‐receptor – namely, Ror2, which interacts with CK1ε both directly and indirectly through p120‐catenin (D). Association with p120‐catenin requires tyrosine phosphorylation of this protein and protects Ror2 from clathrin‐mediated internalization. Similar to the canonical Wnt pathway, Wnt5a‐induced assembly of the Fz–Ror2 complex enables CK1ε dephosphorylation and activation by PP2A (E), recruitment of Dvl2 to the complex (F) and an increase of p120‐catenin Tyr phosphorylation, which enhances its interaction with Ror2. Dvl2 binding to the complex is required for downstream signaling events, such as Rac1 and JNK activation, Siah2 expression, and β‐catenin downregulation.
Paper: CK1ε and p120‐catenin control Ror2 function in noncanonical Wnt signaling. Josué Curto, et al. Mol Oncol. 2018 May;12(5):611-629. PMC5928365, Figure 7
Pathway figure: Ror2‐dependent noncanonical Wnt signaling
